Organism: Escherichia coli K-12 MG1655
Source: RegulonDB 14.5
Location: 1327767-1329112, reverse strand
Promoter sequences: the transcription start is the capital letter

Genes in order:
1. yciK (b1271): putative oxidoreductase
2. btuR (b1270): cobinamide/cobalamin adenosyltransferase

Transcription units:
- yciK, btuR. Weak evidence, PMID 31964733.

Operon: yciK-btuR
